MNXR202834: carbendazim methanol hydrolase (decarboxylating)

Reaction: CO2 + 2-aminobenzimidazole + methanol = carbendazim + H2O
Mass and charge balanced.
Compounds:
- CO2 (MNXM13; chebi:16526), CO2, charge 0, SMILES O=C=O
- 2-aminobenzimidazole (MNXM723322; chebi:27822), C7H7N3, charge 0, SMILES NC1=NC2=C(C=CC=C2)N1
- methanol (MNXM729799; chebi:17790), CH4O, charge 0, SMILES [H]OC([H])([H])[H]
- carbendazim (MNXM45514; chebi:3392), C9H9N3O2, charge 0, SMILES COC(=O)NC1=NC2=C(C=CC=C2)N1
- H2O (WATER; mnx:WATER), H2O, charge 0, SMILES [H]O[H]
EC numbers: 3.1.1.122 (carbendazim hydrolysing esterase)

The same reaction in each source database:
- KEGG R13238 (carbendazim methanol hydrolase (decarboxylating)): Carbendazim + H2O <=> 2-Aminobenzimidazole + CO2 + Methanol
- Rhea 78411: carbendazim + H2O = 2-aminobenzimidazole + methanol + CO2
